Vascular Endothelial Growth Factor (VEGF)
Organism: Homo sapiens
Source: TCDB, family

Members (4):
VEGFA, VEGFB, VEGFC, VEGFD